Equation: testosterone + NAD(+) = androst-4-ene-3,17-dione + NADH + H(+)
Left side:
- testosterone: CHEBI:17347; formula C19H28O2, charge 0; SMILES C[C@]12CC[C@H]3[C@@H](CCC4=CC(=O)CC[C@@]43C)[C@@H]1CC[C@@H]2O
- NAD(+) [NAD(1−)]: CHEBI:57540; formula C21H26N7O14P2, charge -1; SMILES NC(=O)c1ccc[n+]([C@@H]2O[C@H](COP(=O)([O-])OP(=O)([O-])OC[C@H]3O[C@@H](n4cnc5c(N)ncnc54)[C@H](O)[C@@H]3O)[C@@H](O)[C@H]2O)c1
Right side:
- androst-4-ene-3,17-dione: CHEBI:16422; formula C19H26O2, charge 0; SMILES C[C@]12CCC(=O)C=C1CC[C@@H]1[C@@H]2CC[C@]2(C)C(=O)CC[C@@H]12
- NADH [NADH(2−)]: CHEBI:57945; formula C21H27N7O14P2, charge -2; SMILES NC(=O)C1=CN([C@@H]2O[C@H](COP(=O)([O-])OP(=O)([O-])OC[C@H]3O[C@@H](n4cnc5c(N)ncnc54)[C@H](O)[C@@H]3O)[C@@H](O)[C@H]2O)C=CC1
- H(+) [hydron]: CHEBI:15378; formula H, charge 1; SMILES [H+]
Reaction SMILES (left to right): [H][C@@]12CCC3=CC(=O)CC[C@]3(C)[C@@]1([H])CC[C@]1(C)[C@@H](O)CC[C@@]21[H].NC(=O)C1=CC=C[N+]([C@@H]2O[C@H](COP(=O)([O-])OP(=O)([O-])OC[C@H]3O[C@@H](N4C=NC5=C4N=CN=C5N)[C@H](O)[C@@H]3O)[C@@H](O)[C@H]2O)=C1>>[H][C@@]12CCC3=CC(=O)CC[C@]3(C)[C@@]1([H])CC[C@]1(C)C(=O)CC[C@@]21[H].NC(=O)C1=CN([C@@H]2O[C@H](COP(=O)([O-])OP(=O)([O-])OC[C@H]3O[C@@H](N4C=NC5=C4N=CN=C5N)[C@H](O)[C@@H]3O)[C@@H](O)[C@H]2O)C=CC1.[H+]
Status: approved, chemically balanced.
Specific form of: a 17beta-hydroxy steroid + NAD(+) = a 17-oxo steroid + NADH + H(+) (RHEA:81599)

Enzymes curated in Swiss-Prot (28 proteins, 14 organisms):
- Drosophila melanogaster (Fruit fly): scu (O18404; physiological direction left-to-right; experimental; PMID:12917011)
- Homo sapiens (Human): HSD17B6 (O14756; by similarity); AKR1C4 (P17516; experimental; PMID:10998348); HSD17B2 (P37059; physiological direction left-to-right; experimental; PMID:10385431, PMID:11940569, PMID:8099587); AKR1C3 (P42330; experimental; PMID:10998348, PMID:11165022, PMID:9415401, PMID:9927279); HSD17B8 (Q92506; physiological direction left-to-right; experimental; PMID:17978863); HSD17B10 (Q99714; physiological direction left-to-right; experimental; PMID:12917011)
- Mus musculus (Mouse): Hsd17b10 (O08756; physiological direction left-to-right; by similarity); Hsd17b8 (P50171; physiological direction left-to-right; experimental; PMID:9712896); Hsd17b2 (P51658; physiological direction left-to-right and right-to-left; by similarity); Hsd17b6 (Q9R092; experimental; PMID:10537158)
- Mycolicibacterium neoaurum (Mycobacterium neoaurum): MN2019_09805 (P0DX24; experimental; PMID:35108497)
- Rattus norvegicus (Rat): Hsd17b6 (O54753; experimental; PMID:9188497); Hsd17b10 (O70351; physiological direction left-to-right; by similarity); Hsd17b2 (Q62730; physiological direction left-to-right; experimental; PMID:8612487); Hsd17b8 (Q6MGB5; physiological direction left-to-right; by similarity)
- Bos taurus (Bovine): HSD17B10 (O02691; physiological direction left-to-right; by similarity); AKR1C3 (P05980; by similarity); AKR1C4 (P52898; by similarity); HSD17B6 (Q3T001; by similarity)
- Callithrix jacchus (White-tufted-ear marmoset) (Simia Jacchus): HSD17B8 (Q9GME3; by similarity)
- Canis lupus familiaris (Dog) (Canis familiaris): HSD17B8 (Q5TJF5; physiological direction left-to-right; by similarity)
- Comamonas testosteroni (Pseudomonas testosteroni): (P19871)
- Klebsiella aerogenes (Enterobacter aerogenes): NUT96_16600 (P0DX23; curator inference; PMID:36933555)
- Macaca fascicularis (Crab-eating macaque) (Cynomolgus monkey): AKR1C4 (Q95JH5; by similarity)
- Macaca fuscata fuscata (Japanese macaque): AKR1C4 (Q95JH4; by similarity)
- Pongo abelii (Sumatran orangutan) (Pongo pygmaeus abelii): AKR1C3 (Q5R7C9; by similarity)
- Sus scrofa (Pig): HSD17B8 (Q9XT00; physiological direction left-to-right; by similarity)

Literature: PMID:12917011, PMID:17978863, PMID:10998348, PMID:33826843, PMID:2317205, PMID:27927697, PMID:28552583, PMID:8099587

Enzyme classification: EC 1.1.1.239, 3alpha-(17beta)-hydroxysteroid dehydrogenase (NAD(+)); EC 1.1.1.51, 3(or 17)beta-hydroxysteroid dehydrogenase
Gene Ontology function: GO:0047035 testosterone dehydrogenase (NAD+) activity
Cross-references: MetaCyc 1.1.1.51-RXN; KEGG R01836; MetaCyc TESTOSTERONE-17-BETA-DEHYDROGENASE-RXN
Rhea entry RHEA:14929.
